A lipid-related gene of Mus musculus (LIPID MAPS Proteome Database).

GO function: long-chain fatty acid-CoA ligase activity (IEA)
GO process: brain development (IEA); fatty acid biosynthetic process (IEA); long-chain fatty acid import (IEA); positive regulation of Golgi to plasma membrane protein transport (IEA); positive regulation of phosphatidylcholine biosynthetic process (IEA); positive regulation of secretion (IEA); response to nutrient (IEA); response to organic cyclic compound (IEA); very-low-density lipoprotein particle assembly (IEA)
GO component: endoplasmic reticulum (IEA); Golgi apparatus (IEA); lipid particle (IEA); membrane (IEA); perinuclear region of cytoplasm (IEA)
Domains: AMP-binding, conserved site; AMP-dependent synthetase/ligase

Together, these records describe Acsl3, acyl-CoA synthetase long-chain family member 3 (Mus musculus).